Pathway figure: Simplified schematic of signaling junctions that integrate the recognition of pathogen, host or environmentally derived DAMPs and dAMPs by their cognate receptors
Paper: The Enemy within: Innate Surveillance-Mediated Cell Death, the Common Mechanism of Neurodegenerative Disease. Robert I. Richards, et al. Front Neurosci. 2016;10:193. PMC4862319, Figure 1
Text mining of the figure suggests these Homo sapiens genes: HMGB1, TLR2, TLR4, IFI16, CGAS, NLRP3, AIM2, NLRP1, TLR9, TLR3, TLR7, MAVS, MYD88, TBK1, IRF3, IRF7, IL16, IL1B

Caption: Simplified schematic of signaling junctions that integrate the recognition of pathogen, host or environmentally derived DAMPs and dAMPs by their cognate receptors. Viral or host derived nucleic acids are recognized by several PRR families according to distinct structural characteristics and their location. cGAS generates second messenger cGAMP to activate STING-dependent signaling (Hornung et al., ). Other cytoplasmic DNA sensors, such as IFI16, converge on this pathway (Goubau et al., ). RIG-I has dual functions in inducing nuclear translocation of transcription factors such as NF-κB and IRF-3/7 through MAVS (Yoneyama et al., ) and MAVS-independent inflammasome activation (Poeck et al., ). Like RIG-I, inflammasome forming PRRs AIM2 and NLRP1/3 direct procytokine conversion by activating caspase-1 (Kim et al., ; Thaiss et al., ; in response to stimuli such as bacteria-derived MDP or toxins (Wen et al., ). Transcription factors NF-κB, AP-1, and IRF-3/7 can also translocate to the nucleus following activation of the endosomal TLRs which signal through either Myd88 or TRIF. Membrane bound TLR2/4 innervate these pathways on detecting host derived dAMPs such as HSPs and MSU (Gelderblom et al., ). Binding of pro-inflammatory ligands including AGEs, S100/calgranulin, amphoterin (HMGB1), and amyloid beta-peptide to RAGE, the receptor of advanced glycation end-products, triggers an increase in proinflammatory molecules, oxidative stressors and cytokines (Ray et al., ). HMGB1 is a diverse PRR activator (Harris et al., ). TLR3-mediated necrosis is via TRIF (Kaiser et al., ). A table of DAMPs/dAMPs and their respective PRRs is included in Supplementary Section. PRR, pattern recognition receptor; cGAS, cyclic guanosine monophosphate-adenosine monophosphate synthase; STING, stimulator of IFN genes; IFI16, IFN-Υ-inducible protein 16; RIG-I, retinioc acid inducible gene-I; NF-κB, nuclear factor kappa B; IRF, interferon regulatory factor; MAVS, mitochondrial antiviral signaling protein; AIM2, absent in melanoma 2; NLRP, NOD like receptor, pyrin domain containing 1 and 3; MDP, muramyl-dipeptide; AP1, activator protein 1; TLRs, Toll-like receptors; Myd88, myeloid differentiation primary response 88; TRIF, Toll/interleukin-1 receptor domain containing adapter-inducing interferon-β; DAMPs, danger-associated molecular patterns; dAMPs, damage-associated molecular patterns; AGEs, advanced glycation end products; HSPs, heat-shock proteins; MSU, monosodium urate.
